KRT5: innate immunity interactions
Curated in InnateDB. Organism: Homo sapiens.

- ADRB2 interacts with KRT5 (physical association). coimmunoprecipitation, epithelial cell, embryonic kidney cell line, PMID 23798571; affinity chromatography technology, PMID 23798571
- Complex of 103 interactors (physical association). anti bait coimmunoprecipitation, peripheral blood, PMID 22278372
- Phosphorylation of KRT5 by Mapk14 (phosphorylation; Mapk14 as enzyme, KRT5 as enzyme target). in-gel kinase assay, PMID 12058054